Eif4g2: innate immunity interactions
Curated in InnateDB. Organism: Mus musculus.

- Eif4g2 interacts with Ipo13 (physical association). anti bait coimmunoprecipitation, testis, PMID 27993670